Pathway: L-isoleucine biosynthesis
Organism: Caldanaerobacter subterraneus subsp. tengcongensis (strain DSM 15242 / JCM 11007 / NBRC 100824 / MB4) (Thermoanaerobacter tengcongensis)

Class: Amino-acid biosynthesis

Sub-pathway: L-isoleucine from 2-oxobutanoate
Step 2 of 4: Ketol-acid reductoisomerase (NADP(+)), gene ilvC (TTE0015), UniProt Q8RDK4, EC 1.1.1.86
  (2R)-2,3-dihydroxy-3-methylbutanoate + NADP(+) = (2S)-2-acetolactate + NADPH + H(+) [RHEA:22068]
  (2R,3R)-2,3-dihydroxy-3-methylpentanoate + NADP(+) = (S)-2-ethyl-2-hydroxy-3-oxobutanoate + NADPH + H(+) [RHEA:13493]
  Cofactors: Mg(2+)
  Function: Involved in the biosynthesis of branched-chain amino acids (BCAA). Catalyzes an alkyl-migration followed by a ketol-acid reduction of (S)-2-acetolactate (S2AL) to yield (R)-2,3-dihydroxy-isovalerate. In the isomerase reaction, S2AL is rearranged via a Mg-dependent methyl migration to produce 3-hydroxy-3-methyl-2-ketobutyrate (HMKB). In the reductase reaction, this 2-ketoacid undergoes a metal-dependent reduction by NADPH to yield (R)-2,3-dihydroxy-isovalerate.
  Evidence for the pathway: by sequence model
Step 3 of 4: Dihydroxy-acid dehydratase, gene ilvD (TTE0020), UniProt Q8RDJ9, EC 4.2.1.9
  (2R)-2,3-dihydroxy-3-methylbutanoate => 3-methyl-2-oxobutanoate + H2O [RHEA:24809]
  (2R,3R)-2,3-dihydroxy-3-methylpentanoate => (S)-3-methyl-2-oxopentanoate + H2O [RHEA:27694]
  Cofactors: [2Fe-2S] cluster, Mg(2+)
  Evidence for the pathway: by sequence model
